Pathway figure: Crosstalk between apoptosis and NFKB signaling by IAP-antagonist
Paper: Overcoming cancer therapy resistance by targeting inhibitors of apoptosis proteins and nuclear factor-kappa B. Yao Dai, et al. Am J Transl Res. 2009;1(1):1-15. PMC2776288, F3
Possible Homo sapiens genes, matched automatically to the figure's text: TRAF2, TAB1, XIAP

Caption: Crosstalk between apoptosis and NF-κB signaling by IAP-antagonist. TNFα induces both apoptosis and NF-κB activation in cancer cells. TNFα induces extrinsic apoptosis via activation of caspase cascade that involves initiator Caspase-8 and effector Caspase-3. IAPs (XIAP, cIAP-1 and cIAP-2) are anti-apoptotic proteins that block caspase-mediated apoptosis. Paradoxically, TNFα still activates NF-κB and promotes cell survival that counteracts with apoptosis. The classical NF-κB pathway that is mediated by IKKs signalosome can be triggered either by TNFα via TRAF2 and RIP1, or alternatively, by TGFβ via TAB1 and TAK1. Multiple studies have established crosstalk between IAPs and proteins that mediate NF-κB signaling pathway (see text). Smac mimetics that function as IAP antagonists can modulate the interaction between IAP proteins and NF-κB signaling proteins, which leads to TNFα-triggered apoptosis primarily via an autocrine manner (see text). TNFα, tumor necrosis factor alpha; TGFβ, transforming growth factor beta; TRAF2, TNF receptor-associated factor 2; RIP1, receptor interacting protein 1; TAK1, TGFβ activated kinase 1; TAB1, TAK1 bind protein 1; IKK, IκBα kinase.
